Pathway: lipoprotein biosynthesis (signal peptide cleavage)
Organism: Buchnera aphidicola subsp. Schizaphis graminum (strain Sg)

Class: Protein modification

Member: Lipoprotein signal peptidase, gene lspA (BUsg_141), UniProt Q8K9Z3, EC 3.4.23.36
  Release of signal peptides from bacterial membrane prolipoproteins. Hydrolyzes -Xaa-Yaa-Zaa-|-(S,diacylglyceryl)Cys-, in which Xaa is hydrophobic (preferably Leu), and Yaa (Ala or Ser) and Zaa (Gly or Ala) have small, neutral side chains.
  Location: Cell inner membrane; Multi-pass membrane protein
  Function: This protein specifically catalyzes the removal of signal peptides from prolipoproteins.
  Evidence for the pathway: by sequence model
